Pathway figure: Transcription factors and genes that regulate PDKs regulation
Paper: Targeting Tumor Metabolism for Cancer Treatment: Is Pyruvate Dehydrogenase Kinases (PDKs) a Viable Anticancer Target?. Wen Zhang, et al. Int J Biol Sci. 2015;11(12):1390-1400. PMC4671996, Figure 4
Automatic matches of the figure's words to Homo sapiens gene names (unchecked): MTOR, LDHA, MYC, PDC

Caption: The transcription factors and genes that regulate PDKs regulation. Schematic representation shows the metabolic switch from mitochondrial respiration to lactate production. PDKs retard the oxidative decarboxylation of pyruvate to acetyl-CoA by inhibiting PDC. HIF-1 and MYC promotes glycolysis and increases the expression of PDKs and LDHA. The transcription of HIF-1 is enhanced by the PI3K/AKT/mTOR pathway and ROS accumulation by electron transport chain Abbreviations: PI3K, phosphatidylinositol 3-kinase; mTOR, mammalian target of rapamycin; PDC: pyruvate dehydrogenase complex; PDKs, pyruvate dehydrogenase kinases; LDHA, lactate dehydrogenase A; HIF1, hypoxia inducible factor 1.
